Pathway figure: Biosynthetic pathway of flavonoids in P
Paper: Integrated metabolomics and proteomics analysis reveals the accumulation mechanism of bioactive components in Polygonatum odoratum
. Shuang Liang, et al. Front Plant Sci. 2024;15(NA). PMC11696735, F6

Caption: The biosynthetic pathway of flavonoids in P. odoratum. the average expression levels are shown in the heatmaps. One-step reactions are represented with solid lines while the dashed lines represented multi-step reactions. The circles represent metabolites in pathways and circles filled with red color represent metabolites that were identified and significantly accumulated. CHS, chalcone synthase; CHI, chalcone isomerase; HIDH, 2-hydroxyisoflavanone dehydratase; IF7MAT, isoflavone7-O-glucoside-6’’-O-malonyltransferase; I2’H, isoflavone/4’-methoxyisoflavone 2’-hydroxylase; PTS, pterocarpan synthase; FLS, flavonol synthase; CYP75B1, flavonoid 3’-monooxygenase; UGT73C6, flavonol-3-O-L-rhamnoside-7-O-glucosyltransferase; PGT1, phlorizin synthase; HCT, shikimate O-hydroxycinnamoyl transferase; CCOMT, caffeoyl-CoA O-methyltransferase
